PUM1 (pumilio homolog 1 (Drosophila))
Signalling relations curated in SPIKE. Organism: Homo sapiens.

Interacts with: ATXN1 (IP) [PMID 16713569]; SMAD1 (IP) [PMID 15231748, 16713569]